Pathway figure: Model illustrating the RstA-mediated regulatory pathway that controls Fur activity in Salmonella enterica
Paper: RstA-Promoted Expression of the Ferrous Iron Transporter FeoB under Iron-Replete Conditions Enhances Fur Activity in Salmonella enterica  . Jihye Jeon, et al. J Bacteriol. 2008 Nov;190(22):7326-7334. PMC2576650, F6

Caption: Model illustrating the RstA-mediated regulatory pathway that controls Fur activity in Salmonella enterica. When activated under iron-replete conditions by unknown signal(s), the RstA protein binds to the feoA promoter to activate transcription of the feoAB operon encoding the Fe(II) transporter FeoB. The RstA-promoted FeoB expression imports additional Fe(II), elevating the active Fur [i.e., Fur-Fe(II)] levels, which in turn represses further transcription of Fur-repressed genes encoding other Fe(II)/Fe(III) transporters and proteins involved in iron assimilation.
